# Hydroperoxydocosahexaenoates

SwissLipids class SLM:000501311.
Parent class: Docosanoid derivatives
ChEBI: CHEBI:131868
Lipid structures in the class: 4